Pathway figure: The proposed circuitry of the cholinergic anti-inflammatory pathway
Paper: Neuroimmune Communication in Health and Disease. Colin Reardon, et al. Physiol Rev. 2018 Oct 1;98(4):2287-2316. PMC6170975, F1

Caption: The proposed circuitry of the cholinergic anti-inflammatory pathway. The cholinergic anti-inflammatory pathway is proposed to begin with the detection of inflammation in the periphery. This information is relayed by vagal afferent neurons to the nucleus tractus solitarius (NTS) resulting in vagal efferent (parasympathetic) outflow to sympathetic ganglia that innervate the spleen and release norepinephrine (NE). This NE activates β2-adrenergic receptor (β2AR) on choline acetyltransferase (ChAT+) T cells that function as signaling intermediaries causing ACh to be synthesized and released. Adjacent macrophages express the nicotinic α7-receptor (α7R), which when activated by T cell-derived ACh reduces NF-κB signaling and prevents tumor necrosis factor (TNF)-α production. The alternative sympathetic efferent arm is also depicted whereby the efferent arm comprises pre- and postganglionic sympathetic neurons independent of the involvement of parasympathetic neurons. DAMPs, danger-associated molecular patterns; PAMPs, pathogen-associated molecular patterns; DMN, dorsal motor nucleus of the vagus.
